Compound: Radium-228
KEGG compound C16457

## Properties
* Formula: Ra
* Exact mass: 228.0311
* Mol weight: 226

## Cross-references
* CAS: 15262-20-1
* PubChem: 47205753
* ChEBI: 80505
* NIKKAJI: J2.802.629C
